Complex: Sarcoglycan-sarcospan complex SG-SPN
Species: Homo sapiens
Database: CORUM
Description: The authors demonstrate that assembly of the SG subcomplex is a prerequisite for targeting SPN to the sarcolemma and that the SG- SPN subcomplex functions to stabilize alpha -dystroglycan to the muscle plasma membrane.
Functions: plasma membrane; striated muscle contraction; muscle organ development
Disease: SGCB, SGCG and SGCD are involved in muscular dystrophy and cardiomyopathy (PMID:15117830).
Cell line: in vitro
Purification: coimmunoprecipitation
Reference: PMID 10189375

Subunits (5):
- SGCB (sarcoglycan beta): Beta-sarcoglycan
- SGCG (sarcoglycan gamma): Gamma-sarcoglycan
- SSPN (sarcospan): Sarcospan
- SGCD (sarcoglycan delta): Delta-sarcoglycan
- SGCA (sarcoglycan alpha): Alpha-sarcoglycan
